mannose-inositol phosphorylceramide, ceramide-2 (24C), yeast-specific (cpd15261) in ModelSEED biochemistry

formula C54H105NO17P, charge -1, mass 1070.0

BiGG mipc224_SC

Formed in:
- GDP-mannose + 0.01 Inositol phosphorylceramide, ceramide-2 (24C), yeast-specific <=> GDP + H+ + 0.01 mannose-inositol phosphorylceramide, ceramide-2 (24C), yeast-specific (rxn09585)
Consumed in:
- 0.01 1-Phosphatidyl-myo-inositol + 0.01 mannose-inositol phosphorylceramide, ceramide-2 (24C), yeast-specific <=> 0.01 1,2-Diacylglycerol, yeast-specific + 0.01 mannose-(inositol-P)2-ceramide, ceramide-2 (24C), yeast-specific (rxn09591)
- H2O + 0.01 mannose-inositol phosphorylceramide, ceramide-2 (24C), yeast-specific <=> H+ + Ceramide-2 Phytosphingosine:n-C24:0) + mannose-1D-myo-Inositol 1-phosphate (rxn13355)